Relations of Homo sapiens TTK in HumanCyc, through Pathway Commons
The pairs below are inferred automatically from reactions and complexes. Any citations are for those, not for the pair itself.

TTK catalyses a step that follows the step catalysed by OGA [PMID 11788610].
TTK controls consumption of Protein serine.